A drug

Properties:
- Formula: (C6H5O7)2. Bi. 3K
- Exact mass: 703.8786
- Mol weight: 704.47

Efficacy:
- Antacid, Anti-ulcerative

Interactions:
- DDI search

Class:
- Gastrointestinal agent
- DG01975  Agents for peptic ulcer
- DG01954  Antacid

This drug is Bismuth subcitrate.
KEGG drug D07587
Also called: Tripotassium dicitratobismuthate; De-Nol (TN)

Classification:
- Anatomical Therapeutic Chemical (ATC) classification > A ALIMENTARY TRACT AND METABOLISM > A02 DRUGS FOR ACID RELATED DISORDERS > A02B DRUGS FOR PEPTIC ULCER AND GASTRO-OESOPHAGEAL REFLUX DISEASE (GORD) > A02BX Other drugs for peptic ulcer and gastro-oesophageal reflux disease (GORD) > A02BX05 Bismuth subcitrate
- Drug groups > Gastrointestinal agent > DG01975  Agents for peptic ulcer > DG01954  Antacid

Comment:
- ATC code: A02BX05
- Chemical structure group: DG00027
- Product (mixture): D10245<US>

Cross-references:
- CAS: 57644-54-9
- PubChem: 51091899
- LigandBox: D07587
- NIKKAJI: J300.162H
